Organism: Alcanivorax borkumensis (strain ATCC 700651 / DSM 11573 / NCIMB 13689 / SK2)

Sub-pathway: N-acetyl-alpha-D-glucosamine 1-phosphate from alpha-D-glucosamine 6-phosphate (route II)
Step 2 of 2: Bifunctional protein GlmU, gene glmU (ABO_2724), UniProt Q0VKX6, EC 2.7.7.23, 2.3.1.157
  alpha-D-glucosamine 1-phosphate + acetyl-CoA = N-acetyl-alpha-D-glucosamine 1-phosphate + CoA + H(+) [RHEA:13725]
  N-acetyl-alpha-D-glucosamine 1-phosphate + UTP + H(+) = UDP-N-acetyl-alpha-D-glucosamine + diphosphate [RHEA:13509]
  Cofactors: Mg(2+)
  Location: Cytoplasm
  Function: Catalyzes the last two sequential reactions in the de novo biosynthetic pathway for UDP-N-acetylglucosamine (UDP-GlcNAc). The C-terminal domain catalyzes the transfer of acetyl group from acetyl coenzyme A to glucosamine-1-phosphate (GlcN-1-P) to produce N-acetylglucosamine-1-phosphate (GlcNAc-1-P), which is converted into UDP-GlcNAc by the transfer of uridine 5-monophosphate (from uridine 5-triphosphate), a reaction catalyzed by the N-terminal domain.
  Evidence for the pathway: by sequence model

Sub-pathway: UDP-N-acetyl-alpha-D-glucosamine from N-acetyl-alpha-D-glucosamine 1-phosphate
Step 1 of 1: Bifunctional protein GlmU, gene glmU (ABO_2724), UniProt Q0VKX6, EC 2.7.7.23, 2.3.1.157
  alpha-D-glucosamine 1-phosphate + acetyl-CoA = N-acetyl-alpha-D-glucosamine 1-phosphate + CoA + H(+) [RHEA:13725]
  N-acetyl-alpha-D-glucosamine 1-phosphate + UTP + H(+) = UDP-N-acetyl-alpha-D-glucosamine + diphosphate [RHEA:13509]
  Cofactors: Mg(2+)
  Location: Cytoplasm
  Evidence for the pathway: by sequence model

Pathway: UDP-N-acetyl-alpha-D-glucosamine biosynthesis (nucleotide-sugar biosynthesis) in Alcanivorax borkumensis (strain ATCC 700651 / DSM 11573 / NCIMB 13689 / SK2).
